CNTN3
Organism: Homo sapiens
Protein name: Contactin-3

Receptors in cell-cell communication lists:
1. PTPRG (Receptor-type tyrosine-protein phosphatase gamma): listed by CellTalkDB, Cellinker (via LIANA), ConnectomeDB2025, LIANA consensus, NicheNet v2; inferred from the human pair; PMID 20133774
2. APP (Amyloid-beta precursor protein): listed by ConnectomeDB2025, NicheNet v2; inferred from the human pair; PMID 31318883
3. APLP1 (Amyloid beta precursor like protein 1): listed by NicheNet v2